ribosomal-protein-serine acetyltransferase
KEGG ortholog K03817
Symbol: rimL
EC: 2.3.1.-

Functional classification:
* KEGG Orthology (KO) > Brite Hierarchies > Protein families: genetic information processing > Ribosome biogenesis
* Ribosome biogenesis > Prokaryotic type > ribosomal protein modification factors

Genes in model organisms:
* Escherichia coli K-12 MG1655: rimL
* Bacillus subtilis subsp. subtilis 168: ydaF
* Pseudomonas aeruginosa PAO1: PA3248

Cross-references:
* COG: COG1670

References:
* Vetting MW et al. A novel dimeric structure of the RimL Nalpha-acetyltransferase from Salmonella typhimurium. J Biol Chem 280:22108-14 (2005) doi:10.1074/jbc.M502401200
